Molybdopterin biosynthesis in Paracoccus denitrificans (strain Pd 1222)

Class: Cofactor biosynthesis

Member: GTP 3',8-cyclase, gene moaA (Pden_2254), UniProt A1B4A2, EC 4.1.99.22
  GTP + AH2 + S-adenosyl-L-methionine = (8S)-3',8-cyclo-7,8-dihydroguanosine 5'-triphosphate + 5'-deoxyadenosine + L-methionine + A + H(+) [RHEA:49576]
  Cofactors: [4Fe-4S] cluster
  Function: Catalyzes the cyclization of GTP to (8S)-3',8-cyclo-7,8-dihydroguanosine 5'-triphosphate.
  Evidence for the pathway: by sequence model
